MNXR170302: geranylgeranyl-diphosphate diphosphate-lyase (cycloaraneosene-forming)

Reaction: diphosphate (MNXM11) + cycloaraneosene (MNXM745468) = (2E,6E,10E)-geranylgeranyl diphosphate (MNXM728266)
Mass and charge balanced.
Compounds:
- diphosphate (MNXM11; chebi:33019), HO7P2, charge -3, SMILES [H]OP(=O)([O-])OP(=O)([O-])[O-]
- cycloaraneosene (MNXM745468; chebi:138247), C20H32, charge 0, SMILES C=C1CCC2=C(C(C)C)CC[C@@]2(C)C[C@@H]2[C@H](C)CC[C@@H]12
- (2E,6E,10E)-geranylgeranyl diphosphate (MNXM728266; chebi:58756), C20H33O7P2, charge -3, SMILES CC(C)=CCC/C(C)=C/CC/C(C)=C/CC/C(C)=C/COP(=O)([O-])OP(=O)([O-])[O-]
EC numbers: 4.2.3.191 (cycloaraneosene synthase)

The same reaction in each source database:
- KEGG R11858 (geranylgeranyl-diphosphate diphosphate-lyase (cycloaraneosene-forming)): Geranylgeranyl diphosphate <=> Cycloaraneosene + Diphosphate
- MetaCyc RXN-18981: geranylgeranyl diphosphate => cycloaraneosene + diphosphate
- Rhea 54520: (2E,6E,10E)-geranylgeranyl diphosphate = cycloaraneosene + diphosphate
- ModelSEED rxn43221: Geranylgeranyl diphosphate = PPi + H+ + cycloaraneosene
